KRT81: pathway-derived functional interactions
Reactome functional interaction network. Organism: Homo sapiens.

KRT81 is functionally linked, without direction, to [same complex, shared input] KRT10, KRT12, KRT13, KRT14, KRT15, KRT16, KRT17, KRT18, KRT19, KRT20, KRT23, KRT24, KRT25, KRT26, KRT27, KRT28, KRT31, KRT32, KRT33A, KRT33B, KRT34, KRT35, KRT36, KRT37, KRT38, KRT39, KRT40, KRT9.